EC 1.14.14.18: heme oxygenase (biliverdin-producing) (BRENDA) (part 12 of 12)
Reaction: protoheme + 3 [reduced NADPH-hemoprotein reductase] + 3 O2 = Biliverdin + Fe2+ + CO + 3 [oxidized NADPH-hemoprotein reductase] + 3 H2O

Protein in Brassica oleracea: studied in [Duan 2016]
Function in Brassica oleracea: physiological function (overexpression of Brassica oleracea HO1 in transgenic Arabidopsis plants significantly alleviates salinity stress-inhibited seedling growth, accompanied by the reestablishment of reactive oxygen species and ion homeostasis. Protein abundance related to light reactions is greatly suppressed by NaCl stress in wild-type, but is partially recovered in the transgenic strain. HO1 may activate multiple stress-responsive pathways to help Arabidopsis thaliana regain cellular homeostasis during salinity stress) [Duan 2016]
Localisation in Brassica oleracea: chloroplast (localization in transgenic Arabidopsis thaliana) [Duan 2016]
Source tissue in Brassica oleracea: gene is ubiquitously expressed in cabbage tissues [Duan 2016]

Protein in Aedes aegypti: studied in [Pereira 2007]
Natural substrates and products in Aedes aegypti: protoheme + reduced acceptor + O2 + Fe2+ -> biliverdin-IX-alpha + CO + Fe3+ + acceptor + H2O [Pereira 2007]
Source tissue in Aedes aegypti: intestine [Pereira 2007]

Protein in Cavia porcellus: guinea pig [Christova 2002]
Source tissue in Cavia porcellus: liver (24 h after a CoCl2 injection heme-oxygenase-1 activity increases 13fold, enzyme may play a role in the liver oxidative-stress defence) [Christova 2002]

Protein in Leptospira interrogans serovar Icterohaemorrhagiae serovar Lai 56601: studied in [Soldano 2017]
Substrates and products in Leptospira interrogans serovar Icterohaemorrhagiae serovar Lai 56601: heme + [reduced NADPH-hemoprotein reductase] + O2 -> biliverdin + Fe2+ + CO + [oxidized NADPH-hemoprotein reductase] + H2O [Soldano 2017]

Protein in Mammalia: heme oxygenase-1 is identical to the major 32000 Da mammalian stress-protein inducible by heat shock, H2O2, ultraviolet-A radiation, NaAsO2, pro-inflammatory cytokines, bacterial endotoxins, growth factors, NO, and tumor promotors, heme oxygenase-1 confers protection against oxidative stress [Ryter 2002]

Protein in Mus musculus C57/BL6: studied in [Piantadosi 2011]

References:
[Christova 2002] Christova, T.Y.; Duridanova, D.B.; Setchenska, M.S. Enhanced heme oxygenase activity increases the antioxidant defense capacity of guinea pig liver upon acute cobalt chloride loading: comparison with rat liver (2002), Comp. Biochem. Physiol. C, 131, 177-184.
[Ryter 2002] Ryter, S.W.; Otterbein, L.E.; Morse, D.; Choi, A.M.K. Heme oxygenase/carbon monoxide signaling pathways: Regulation and functional significance (2002), Mol. Cell. Biochem., 234-235, 249-263.
[Piantadosi 2011] Piantadosi, C.A.; Withers, C.M.; Bartz, R.R.; Macgarvey, N.C.; Fu, P.; Sweeney, T.E.; Welty-Wolf, K.E.; Suliman, H.B. Heme oxygenase-1 couples activation of mitochondrial biogenesis to anti-inflammatory cytokine expression (2011), J. Biol. Chem., 286, 16374-16385.
[Pereira 2007] Pereira, L.; Oliveira, P.; Almeida, I.; Paiva-Silva, G. Biglutaminyl-biliverdin IX alpha as a heme degradation product in the dengue fever insect-vector Aedes aegypti (2007), Biochemistry, 46, 6822-6829 .
[Duan 2016] Duan, X.; Dai, C.; Li, Z.; Zhou, H.; Xiao, T.; Xie, Y.; Shen, W. Ectopic over-expression of BoHO1, a cabbage heme oxygenase gene, improved salt tolerance in Arabidopsis A case study on proteomic analysis (2016), J. Plant Physiol., 196-197, 1-13 .
[Soldano 2017] Soldano, A.; Klinke, S.; Otero, L.H.; Rivera, M.; Catalano-Dupuy, D.L.; Ceccarelli, E.A. Structural and mutational analyses of the Leptospira interrogans virulence-related heme oxygenase provide insights into its catalytic mechanism (2017), PLoS ONE, 12, e0182535 .